A drug group

Class
* Antineoplastic
* DG02018  Antimetabolite
* DG01958  Nucleic acid derivative, antineoplastic

Name of this drug group: Tioguanine
KEGG drug group DG00684

Members
* D08603  Tioguanine (INN)
* D06109  Thioguanine (USP)  <US>

Comment
* ATC code: L01BB03
